Pathway figure: Strontium-substituted sub-micron bioactive glasses inhibit ostoclastogenesis through suppression of RANKL-induced signaling pathway
Paper: Strontium-substituted sub-micron bioactive glasses inhibit ostoclastogenesis through suppression of RANKL-induced signaling pathway. Deqiu Huang, et al. Regen Biomater. 2020 Jun;7(3):303-311. PMC7266663, F7
Candidate Homo sapiens genes, from OCR of the figure and alias matching: SI, TRAF6, NFATC1

Caption: Proposed mechanism of inhibited RANKL-induced osteocalstogenic differentiation of Sr-SBG through blocking NF-κB signaling pathway and p38 signaling pathway which would result in decreased translocation of NFATc1 and eventually inhibit osteoclastogenesis.
